Complex: RBPJ-NOTCH1-MAML1 complex
Species: Homo sapiens
Database: CORUM
Description: Complex formation is required for neoplastic transformation by Notch. MAML1 promotes association between NotchIC (intracellular domain of Notch) and RBPSUH (CSL). NotchIC binding to CSL displaces corepressors from CSL, leading to the binding of the transcriptional coactivator MAML1 to the complex.
Synonyms: Notch1-fraction 30 complex; CSL-NotchIC-Mastermind complex
Functions: DNA binding; nucleus; Notch signaling pathway; positive regulation of DNA-templated transcription
Disease: Notch1 is involved in human cancer.
Cell line: T-cell leukemia cell line
Purification: anti bait coimmunoprecipitation; molecular sieving
Reference: PMID 11997524

Subunits (3):
- MAML1 (mastermind like transcriptional coactivator 1): Mastermind-like protein 1
- RBPJ (recombination signal binding protein for immunoglobulin kappa J region): Recombining binding protein suppressor of hairless
- NOTCH1 (notch receptor 1): Neurogenic locus notch homolog protein 1
